2-O-beta-D-glucopyranosyl-carboxyatractyligenin
Mus musculus, Comparative Toxicogenomics Database, MeSH C586988

Effects on cell and tissue processes:
- 2-O-beta-D-glucopyranosyl-carboxyatractyligenin results in increased negative regulation of ATP:ADP antiporter activity, in Liver, Mitochondria (PMID 24863614)
